3-Hydroxy-OPC4-CoA (cpd15053) in ModelSEED biochemistry

formula C35H52N7O19P3S, charge -4, mass 1000.0; SMILES CC/C=C\C[C@@H]1C(=O)CC[C@@H]1CC(O)CC(=O)SCCNC(=O)CCNC(=O)[C@H](O)C(C)(C)COP(=O)([O-])OP(=O)([O-])OC[C@H]1O[C@@H](n2cnc3c(N)ncnc32)[C@H](O)[C@@H]1OP(=O)([O-])[O-]; InChIKey YUFHOTSRMDFGNS-JLOQOMCUSA-J

KEGG C16337

Consumed in:
- 3-Hydroxy-OPC4-CoA <=> H2O + trans-2-Enoyl-OPC4-CoA (rxn07687, EC 4.2.1.17, 4.2.1.74)
- NAD + 3-Hydroxy-OPC4-CoA <=> NADH + H+ + 3-Oxo-OPC4-CoA (rxn07688, EC 1.1.1.211, 1.1.1.35)